OR10G4 (olfactory receptor, family 10, subfamily G, member 4)
Signalling relations curated in SPIKE. Organism: Homo sapiens.

- Member of: Olfactory receptors-F10 (family)